Enzyme: 3-geranyl-3-[(Z)-2-isocyanoethenyl]indole synthase
EC 2.5.1.146
Class: Transferases > Transferring alkyl or aryl groups, other than methyl groups > Transferring alkyl or aryl groups, other than methyl groups (only sub-subclass identified to date)
Systematic name: geranyl-diphosphate:3-[(Z)-2-isocyanoethenyl]-1H-indole geranyltransferase
Also called: famD2 (gene name)

[Reaction]
geranyl diphosphate + 3-[(Z)-2-isocyanoethenyl]-1H-indole = 3-geranyl-3-[(Z)-2-isocyanoethenyl]-1H-indole + diphosphate

[Reactions in KEGG]
Geranyl diphosphate + 3-[(Z)-2-Isocyanoethenyl]-1H-indole <=> 3-Geranyl-3-[(Z)-2-isocyanoethenyl]-1H-indole + Diphosphate (R12089)

[Substrates]
geranyl diphosphate; 3-[(Z)-2-isocyanoethenyl]-1H-indole

[Products]
3-geranyl-3-[(Z)-2-isocyanoethenyl]-1H-indole; diphosphate

[Comment]
The enzyme, characterized from the cyanobacterium Fischerella ambigua UTEX 1903, participates in the biosynthesis of hapalindole-type alkaloids.

[Orthologs]
3-geranyl-3-[(Z)-2-isocyanoethenyl]indole synthase (famD2, K22841)

[History]
EC 2.5.1.146 created 2018

[References]
Li S et al. Hapalindole/Ambiguine Biogenesis Is Mediated by a Cope Rearrangement, C-C Bond-Forming Cascade. J Am Chem Soc 137:15366-9 (2015) PMID:26629885
